Reaction: Trp-Ile-Trp (MNXM744939) [side 1] = Trp-Ile-Trp (MNXM744939) [side 2]
Mass and charge balanced. Transport between compartments.

The same reaction in each source database:
- BiGG: Tryptophanyl-Isoleucyl-Tryptophan [model boundary] = Tryptophanyl-Isoleucyl-Tryptophan [extracellular]

Names: Exchange of TrpIleTrp

Source identifiers: BiGG EX_trpiletrp_e
MetaNetX MNXR157178
